Caption: The metabolic pathway of the rennin–angiotensin system. The RAS system mainly encompasses two axes: the classical RAS ACE–Ang II–AT1 regulatory axis and the ACE2–Ang–(1–7)–Mas counter-regulatory axis. (P) RR, (pro) renin receptor; Ang, angiotensin; ACE, angiotensin-converting enzyme; ACE2, angiotensin-converting enzyme 2; NEP, neutral endopeptidase; PEP, prolyl endopeptidase; PCP, prolyl carboxypeptidase
Paper: Advances in research on ACE2 as a receptor for 2019-nCoV. Jie Wu, et al. Cell Mol Life Sci. 2020 Aug 11 :1-14. PMC7417784, Fig. 1
Pathway figure: Metabolic pathway of the rennin–angiotensin system
